Reaction catalysed:
- 5-guanidino-2-oxopentanoate + H(+) = 4-guanidinobutanal + CO2
Rhea reactions: 5-guanidino-2-oxopentanoate + H(+) = 4-guanidinobutanal + CO2 (RHEA:11340)
Cofactors recorded on its proteins: thiamine diphosphate (1)
Pathways recorded on its proteins:
- Amino-acid degradation; L-arginine degradation (1)

Swiss-Prot proteins (1 in 1 organisms):
- Pseudomonas aeruginosa (strain ATCC 15692 / DSM 22644 / CIP 104116 / JCM 14847 / LMG 12228 / 1C / PRS 101 / PAO1): aruI (Q9HUI8)

This is EC 4.1.1.75, 5-guanidino-2-oxopentanoate decarboxylase.
Other names: 2-oxo-5-guanidinopentanoate carboxy-lyase; 2-oxo-5-guanidinopentanoate decarboxylase; 2-oxo-5-guanidinovalerate alpha-ketoarginine decarboxylase
Class: Lyases (EC 4.-.-.-) > Carbon-carbon lyases (EC 4.1.-.-) > Carboxy-lyases (EC 4.1.1.-)
